MNXR171425: 8-oxo-GTP diphosphohydrolase

Reaction: 8-oxo-GTP (MNXM1371549) + H2O (WATER) = 8-oxo-GDP (MNXM1372151) + H(+) (MNXM1) + phosphate (MNXM9)
Mass and charge balanced.
EC numbers: 3.6.1.69 (8-oxo-(d)GTP phosphatase)

The same reaction in each source database:
- KEGG R12532 (8-oxo-GTP diphosphohydrolase): 8-Oxo-GTP + H2O <=> 8-Oxo-GDP + Orthophosphate
- MetaCyc RXN-20667: 8-oxo-GTP + H2O => 8-oxo-GDP + phosphate + H+
- Rhea 60032: 8-oxo-GTP + H2O = 8-oxo-GDP + phosphate + H(+)
